Regulon: speF regulon
Organism: Sinorhizobium meliloti 1021
Source: RegPrecise 3
Regulator type: RNA regulatory element
Size: 1 genes in 1 operons
Method: comparative genomics reconstruction; positions are relative to the first gene's start codon
Biological process: Ornithine degradation
Regulator family: RF00518
Regulog: speF - Rhizobiales

Regulated operons:
- speF. Element: CCTTGCCCAAAGTCG... at -398 (score 322.6). Genes: speF (SMc02983): Ornithine decarboxylase (EC 4.1.1.17) / Arginine decarboxylase (EC 4.1.1.19).
